diallyl phthalate
Danio rerio, Comparative Toxicogenomics Database, MeSH C049098

Interactions in context:
- diallyl phthalate inhibits the reaction [[6-fluorotestosterone co-treated with Norgestrel] binds to and results in increased activity of AR protein] (PMID 33049310)
- diallyl phthalate binds to and results in increased activity of ESR1 protein (PMID 33049310)
- diallyl phthalate binds to and results in increased activity of ESR2B protein (PMID 33049310)
